PSMB4: pathway-derived functional interactions
Reactome functional interaction network. Organism: Homo sapiens.

- PSMB4 acts on [catalysis] AMER1, ANAPC1, ANAPC10, ANAPC11, ANAPC15, ANAPC16, ANAPC2, ANAPC4, ANAPC5, ANAPC7, APC, APOBEC3G, AURKA, AURKB, AXIN1, AXIN2, BIRC2, BIRC3, BTRC, BUB1B, BUB3, CCDC22, CCND1, CCNE1, CCNE2, CD4, CD40, CD40LG, CDC16, CDC20, CDC23, CDC25A, CDC26, CDC27, CDC6, CDK1, CDK2, CDKN1A, CDKN1B, CFTR, CKS1B, COMMD1, COP1, CRY1, CRY2, CSNK1A1, CTNNB1, CUL1, CUL2, CUL3, CUL5, DVL1, DVL2, DVL3, EGLN1, EGLN3, ELOB, ELOC, EPAS1, FBXL7, FBXO5, FZR1, GLI1, GLI2, GLI3, GMNN, GSK3B, GTSE1, HECW1, HIF1A, HIF3A, HIVEP3, HNRNPD, ITCH, KLHL12, LIMD1, LTA, LTB, LTBR, MAD2L1, MAP3K14, MAPK6, NF1, NFE2L2, NFKB1, NFKB2, NFKBIA, NFKBIB, NFKBIE, NOTCH4, NUMB, OAZ1, OAZ2, OAZ3, ODC1, ORC1, PAK2, PER1, PER2, PLK1, PRICKLE1, PTEN, PTTG1, RB1, RBX1, REL, RELA, RELB, RNF146, ROBO3, RPS27A, RUNX2, RUNX3, SHH, SKP1, SKP2, SMURF2, SPOP, SPRED1, SUFU, TNF, TNFRSF11A, TNFRSF12A, TNFRSF13C, TNFRSF1B, TNFSF11, TNFSF12, TNFSF13B, TNFSF14, TNKS, TNKS2, TP53, TP73, TRAF2, TRAF3, UBA52, UBB, UBC, UBE2C, UBE2D1, UBE2E1, UBE2S, UBXN7, VHL, WWP1, ZSWIM8.
- PSMB4 is functionally linked, without direction, to [same complex, shared input] ADRM1, NEDD8, NUB1, POMP, PSMA1, PSMA2, PSMA3, PSMA4, PSMA5, PSMA6, PSMA7, PSMA8, PSMB1, PSMB10, PSMB11, PSMB2, PSMB3, PSMB5, PSMB6, PSMB7, PSMB8, PSMB9, PSMC1, PSMC2, PSMC3, PSMC4, PSMC5, PSMC6, PSMD1, PSMD11, PSMD12, PSMD13, PSMD14, PSMD2, PSMD3, PSMD6, PSMD7, PSMD8, PSME1, PSME2, PSME3, PSME4, PSMF1, PSMG1, PSMG2, RIPPLY2, SEM1, TBX6, UBD, UCHL5, USP14.
- PSMB4 is functionally linked, without direction, to [shared input] PAAF1, PSMD10, PSMD4, PSMD5, PSMG3, PSMG4.